MNXR194372: reaction in the MetaNetX namespace

Reaction: berkeleyone A (MNXM103049) + A (MNXM35) + H2O (WATER) = AH2 (MNXM1105763) + protoaustinoid A (MNXM1119420) + O2 (MNXM735438)
Not balanced or not checked.
Compounds:
- berkeleyone A (MNXM103049; chebi:69024), C26H38O6, charge 0, SMILES C=C1[C@@]2(C)C[C@H]3[C@]4(C)CC[C@@H](O)C(C)(C)[C@H]4CC[C@]3(C)[C@]1(C(=O)OC)C(=O)[C@@](C)(O)C2=O
- A (MNXM35; chebi:13193), H4*, charge 0, SMILES [H][*]([H])([H])[H]
- H2O (WATER; mnx:WATER), H2O, charge 0, SMILES [H]O[H]
- AH2 (MNXM1105763; chebi:17499), H4*, charge 0, SMILES [H][*]([H])([H])[H]
- protoaustinoid A (MNXM1119420; chebi:156350), C26H38O5, charge 0, SMILES C=C1[C@@]2(C)C[C@H]3[C@]4(C)CC[C@@H](O)C(C)(C)[C@H]4CC[C@]3(C)[C@]1(C(=O)OC)C(=O)[C@H](C)C2=O
- O2 (MNXM735438; chebi:15379), O2, charge 0, SMILES O=O

The same reaction in each source database:
- Rhea 65140: protoaustinoid A + AH2 + O2 = berkeleyone A + A + H2O
